CBSS-176279.3.peg.298

Functional roles, each with the reactions it catalyses.

5'-nucleotidase (EC 3.1.3.5)
  rxn00132: H2O + AMP => Phosphate + Adenosine
  rxn00363: H2O + CMP => Phosphate + Cytidine
  rxn00708: H2O + UMP => Phosphate + Uridine
  rxn00831: H2O + IMP <=> Phosphate + Inosine
  rxn00913: H2O + GMP <=> Phosphate + Guanosine
  rxn01145: H2O + dTMP <=> Phosphate + Thymidine
  rxn01218: H2O + dCMP => Phosphate + Deoxycytidine
  rxn01445: H2O + dGMP => Phosphate + Deoxyguanosine
  rxn01507: H2O + dAMP => Phosphate + Deoxyadenosine
  rxn01521: H2O + dUMP => Phosphate + Deoxyuridine
  rxn01670: H2O + Nicotinamide ribonucleotide <=> Phosphate + N-Ribosylnicotinamide
  rxn01961: H2O + XMP <=> Phosphate + Xanthosine
  rxn02400: H2O + Nicotinate ribonucleotide => Phosphate + Nicotinate D-ribonucleoside
UDP-sugar hydrolase (EC 3.6.1.45)
  rxn00212: H2O + UDP-glucose => 2 H+ + Glucose-1-phosphate + UMP

Class: Clustering-based subsystems > Related to N-acetylglucosamine utilization subsystem?